aspartate biosynthesis

Organism: Saccharomyces cerevisiae S288C
Source: YeastPathways SGD 22.5

Reaction steps:
1. hydrogencarbonate + pyruvate + ATP => H+ + oxaloacetate + ADP + phosphate (EC 6.4.1.1; PYRUVATE-CARBOXYLASE-RXN)
   enzyme: pyruvate carboxylase, encoded by PYC2 (YBR218C), PYC1 (YGL062W)
2. oxaloacetate + L-glutamate <=> 2-oxoglutarate + L-aspartate (EC 2.6.1.1; ASPAMINOTRANS-RXN)
   enzyme: aspartate aminotransferase, gene not recorded
   enzyme: aspartate aminotransferase, encoded by AAT2 (YLR027C); cofactors: pyridoxal 5'-phosphate; Km L-glutamate 20000 µM, oxaloacetate 6 µM, 2-oxoglutarate 160 µM, L-aspartate 110 µM; evidence: experimental, PMID 6811576. Note: Aspartate aminotransferase catalyzes the reversible transfer of an amino group to α-ketoglutarate, forming glutamate and oxaloacetate. This enzyme requires pyridoxal 5'-phosphate as a cofactor, which is covalently bound to the ε amino group of a lysyl residue on the enzyme. The reaction occurrs in two stages. The amino group of aspartate is transferred to the enzyme, aminating it and producing the corresponding keto acid, oxaloacetate. The amino group is then transferred to the accepting keto acid α-ketoglutarate, regenerating the enzyme and forming the amino acid product glutamate. The reaction uses a ping pong bi bi mechanism..  L-glutamate, L-aspartate and L-cysteine sulfinate (3-sulfinoalanine) were good amino donor substrates using α-ketoglutarate as amino acceptor. α-Ketoglutarate and oxaloacetate were good amino acceptor substrates using L-aspartate, or L-glutamate as amino donor (data here are for L-aspartate as donor). Other compounds tested were less efficient, but reporducible donors or acceptors. L-Alanine and L-ornithine did not act as amino donors. Pyruvate did not act as an amino acceptor [PMID 6811576].

Genes (4): PYC2, PYC1, AAT2, AAT1

Identifier: ASPBIO-PWY
Synonyms: aspartate biosynthesis II
Pathway class: L-aspartate Biosynthesis
Part of: superpathway of threonine biosynthesis
Linked pathways: oxaloacetate -> TCA cycle, aerobic respiration; L-aspartate -> L-homoserine biosynthesis; pyruvate -> glycolysis I (from glucose 6-phosphate)
References: PMID 11082192, 14745783, 354503, 9655342, 1482685, 22010850, 9288922

Summary:
The biosynthesis of aspartate is an interface between amino acid metabolism and carbohydrate metabolism. Aspartate is synthesized through a transamination reaction between oxaloacetate, an important Krebs cycle intermediate, and glutamate, an amino acid. Here, aspartate aminotransferase catalyzes the reversible transfer of an amino group from glutamate to oxaloacetate, forming -ketoglutarate and aspartate. Yeast aspartate aminotransferase is encoded by AAT1 and AAT2. Aat1p localizes to mitochondria and may be involved in a putative malate-aspartate shuttle, while Aat2p localizes to the cytosol and is required for growth on minimal media lacking aspartate. Aspartate, in addition to its role as a proteinogenic amino acid, is a substrate in the arginine biosynthesis pathway and a precursor to the aspartate family amino acids methionine, isoleucine, asparagine, and threonine in S. cerevisiae.

References: [PMID 354503][PMID 9655342][PMID 1482685][PMID 22010850][PMID 9288922]
